Reaction: (4S)-limonene + H(+) + O2 + NADPH = NADP(+) + perillyl alcohol + H2O
Mass and charge balanced.
Compounds:
- (4S)-limonene (MNXM1372148; chebi:15383), C10H16, charge 0, SMILES C=C(C)[C@@H]1CC=C(C)CC1
- H(+) (MNXM1; mnx:PROTON), H, charge 1, SMILES [H+]
- O2 (MNXM735438; chebi:15379), O2, charge 0, SMILES O=O
- NADPH (MNXM738702; chebi:57783), C21H26N7O17P3, charge -4, SMILES NC(=O)C1=CN([C@@H]2O[C@H](COP(=O)([O-])OP(=O)([O-])OC[C@H]3O[C@@H](N4C=NC5=C4N=CN=C5N)[C@H](OP(=O)([O-])[O-])[C@@H]3O)[C@@H](O)[C@H]2O)C=CC1
- NADP(+) (MNXM5; chebi:58349), C21H25N7O17P3, charge -3, SMILES NC(=O)C1=CC=C[N+]([C@@H]2O[C@H](COP(=O)([O-])OP(=O)([O-])OC[C@H]3O[C@@H](N4C=NC5=C4N=CN=C5N)[C@H](OP(=O)([O-])[O-])[C@@H]3O)[C@@H](O)[C@H]2O)=C1
- perillyl alcohol (MNXM731538; chebi:15420), C10H16O, charge 0, SMILES C=C(C)C1CC=C(CO)CC1
- H2O (WATER; mnx:WATER), H2O, charge 0, SMILES [H]O[H]

The same reaction in each source database:
- BiGG: H2O H2O + Nicotinamide adenine dinucleotide phosphate + Perillyl alcohol = H+ + Nicotinamide adenine dinucleotide phosphate - reduced + O2 O2 + Limnen c

Names: Cytochrome P450 2C9
EC numbers: 1.14.13.49 (Transferred entry: 1.14.14.52)
Source identifiers: BiGG P4502C93
MetaNetX MNXR145862
